# Ring finger protein 14 (gene RNF14, UniProt A2VDU5, BMDBP02467)

Organism: Bos taurus
Type: enzyme
General function: Involved in protein binding

## Associated metabolites
Zinc